Pathway: tricarboxylic acid cycle
Organism: Ralstonia pickettii (strain 12J)

Class: Carbohydrate metabolism

Sub-pathway: succinate from succinyl-CoA (ligase route)
Step 1 of 1: Succinate--CoA ligase [ADP-forming] subunit beta, gene sucC (Rpic_0474), UniProt B2UGE2, EC 6.2.1.5
  succinyl-CoA + ADP + phosphate => succinate + ATP + CoA [RHEA:17661]
  succinyl-CoA + GDP + phosphate => GTP + succinate + CoA [RHEA:22120]
  Cofactors: Mg(2+)
  Evidence for the pathway: by sequence model
